Reaction: palmitoyl-CoA,ferrocytochrome-b5:oxygen oxidoreductase (9,10-dehydrogenating)
KEGG reaction R12173

## Equation
Palmitoyl-CoA + 2 Ferrocytochrome b5 + Oxygen + 2 H+ <=> Palmitoleoyl-CoA + 2 Ferricytochrome b5 + 2 H2O

## Compounds
* H2O (C00001, H2O)
* Oxygen (C00007, O2)
* H+ (C00080, H)
* Palmitoyl-CoA (C00154, C37H66N7O17P3S)
* Ferricytochrome b5 (C00996)
* Ferrocytochrome b5 (C00999)
* Palmitoleoyl-CoA (C21072, C37H64N7O17P3S)

## Substrate-product pairs
* Palmitoyl-CoA / Palmitoleoyl-CoA (RC00917)

## Pathways
* Biosynthesis of unsaturated fatty acids (map01040)

## Enzymes
* 1.14.99.6 Transferred to (EC 1.14.19.1)

## Orthologs
* stearoyl-CoA desaturase (Delta-9 desaturase) (SCD, desC, K00507): human SCD, SCD5; budding yeast OLE1
